Relations of Homo sapiens HLA-DPB2 in Comparative Toxicogenomics Database, through Pathway Commons
Gene-to-gene relations here were derived automatically, often by joining two papers through a shared chemical. They need not mean that one gene acts on the other.

HLA-DPB2 has its expression controlled by NOG [PMID 27188386].
HLA-DPB2 is affected by (-)-cotinine [PMID 22851337]; 3,3',4,4',5-pentachlorobiphenyl [PMID 23146750]; belinostat [PMID 26272509, 27188386]; benzo[a]pyrene [PMID 27901495]; bisphenol A [PMID 31601247]; copper(II) sulfate [PMID 19549813]; curcumin [PMID 18421014]; dorsomorphin [PMID 27188386]; entinostat [PMID 26272509, 27188386]; folic acid [PMID 29546377]; fulvestrant [PMID 31601247]; methyl methanesulfonate [PMID 23649840]; panobinostat [PMID 26272509, 27188386]; propanal [PMID 26079696]; trichostatin A [PMID 24935251]; valproic acid [PMID 23179753, 24383497, 24935251, 26272509, 27188386, 28001369].